Doxorubicin biosynthesis: steps and enzymes across species

Class: Antibiotic biosynthesis. Curated in 1 organisms.

Members:
- Aklavinone 12-hydroxylase DnrF (EC 1.14.13.180), 1 protein: aklavinone + NADPH + O2 + H(+) = epsilon-rhodomycinone + NADP(+) + H2O
- Cytochrome P-450 monooxygenase DoxA (EC 1.14.13.181), 1 protein: 13-deoxydaunorubicin + NADPH + O2 + H(+) = 13-dihydrodaunorubicin + NADP(+) + H2O; 13-dihydrodaunorubicin + NADPH + O2 + H(+) = daunorubicin + NADP(+) + 2 H2O; 13-deoxycarminomycin + NADPH + O2 + H(+) = 13-dihydrocarminomycin + NADP(+) + H2O; 13-dihydrocarminomycin + NADPH + O2 + H(+) = carminomycin + NADP(+) + 2 H2O; daunorubicin + NADPH + O2 + H(+) = doxorubicin + NADP(+) + H2O
